ZBTB40: pathway-derived functional interactions
Reactome functional interaction network. Organism: Homo sapiens.

- ZBTB40 is acted on by [expression control] ATF3, ESR1, MAX, SREBF1, USF1, USF2, YY1.